MNXR182242: RXN-4282.c.metaexp.NADP_NADPH

Reaction: cycloartenol + 2 NADPH = 2 NADP(+) + cycloartanol
Not balanced or not checked.

The same reaction in each source database:
- ModelSEED rxn37238 (RXN-4282.c.metaexp.NADP_NADPH): 2 NADPH + Cycloartenol = 2 NADP + 24(25)-dihydrocycloartenol
